MNXR179912: R_Lignin_synthesis_c

Reaction: 1587 (E)-sinapyl alcohol (MNXM1368947) + 2221 (E)-4-coumaroyl alcohol (MNXM1368977) + 1851 (E)-coniferol (MNXM880) = 1000 lignin (MNXM60109)
Not balanced or not checked.

The same reaction in each source database:
- ModelSEED rxn31595 (R_Lignin_synthesis_c): 1.851 Coniferol + 1.587 Sinapyl alcohol + 2.221 p-Coumaryl alcohol = Lignin
